# Acute Q fever
Organism: Homo sapiens
Source: DisGeNet, disease

Members (5):
1. DHCR24, FLOT1, HMGCR, LDLR, LSS